MNXR160042: Long O-antigen consisting of 25 repeat units group O:57 to lipopolysaccharide ligase

Reaction: Extracellular lipopolysaccharide group O:57 with a long O antigen polysaccharide + undecaprenyl diphosphate = Periplasmic O antigen group O:57 polysaccharide with a long chain length (25 repeat units) + Core oligosaccharide lipid A
Not balanced or not checked.
Compounds:
- Extracellular lipopolysaccharide group O:57 with a long O antigen polysaccharide (MNXM1092172; biggM:LPS57__L)
- undecaprenyl diphosphate (MNXM1364680; chebi:53042), C55H92O7P2, charge 0, SMILES CC(C)=CCCC(C)=CCCC(C)=CCCC(C)=CCCC(C)=CCCC(C)=CCCC(C)=CCCC(C)=CCCC(C)=CCCC(C)=CCCC(C)=CCOP(=O)(O)OP(=O)(O)O
- Periplasmic O antigen group O:57 polysaccharide with a long chain length (25 repeat units) (MNXM1092380; biggM:OA57__L)
- Core oligosaccharide lipid A (MNXM47647; biggM:colipa), C176H307N2O100P4, charge -7, SMILES CCCCCCCCCCCCCC(=O)OC(CCCCCCCCCCC)CC(=O)OC1C(NC(=O)CC(CCCCCCCCCCC)OC(=O)CCCCCCCCCCC)C(OCC2OC(OP(=O)([O-])O)C(NC(=O)CC(O)CCCCCCCCCCC)C(OC(=O)CC(O)CCCCCCCCCCC)C2O)OC(COC2(C(=O)[O-])CC(OC3(C(=O)[O-])CC(OC4(C(=O)[O-])CC(O)C(O)C(C(O)CO)O4)C(OC4OC(C)C(O)C(O)C4O)C(C(O)CO)O3)C(OC3OC(C(O)CO)C(OP(=O)([O-])O)C(OC4OC(C(O)COC5OC(C(O)CO)C(O)C(O)C5O)C(OP(=O)([O-])O)C(OC5OC(COC6OC(CO)C(O)C(O)C6O)C(O)C(OC6OC(CO)C(O)C(O)C6OC6OC(COC7OC(C(O)CO)C(O)C(O)C7O)C(O)C(O)C6O)C5O)C4O)C3O)C(C(O)CO)O2)C1OP(=O)([O-])O

The same reaction in each source database:
- BiGG OA57LL (Long O-antigen consisting of 25 repeat units group O:57 to lipopolysaccharide ligase): H+ + Undecaprenyl diphosphate + Extracellular lipopolysaccharide group O:57 with a long O antigen polysaccharide = Core oligosaccharide lipid A + Periplasmic O antigen group O:57 polysaccharide with a long chain length (25 repeat units)
